TGFB signaling (viruses)
KEGG network variation map nt06118, Homo sapiens
Category: Viral and bacterial infections

[Members]
  TGF-beta signaling pathway (N00063): TGFB -> (TGFBR2+TGFBR1) -> (SMAD2,SMAD3) == SMAD4
  HBV HBx to TGF-beta signaling pathway (N00531): X -> TGFB -> (TGFBR2+TGFBR1) -> (SMAD2,SMAD3) == SMAD4
  HTLV-1 Tax to TGF-beta signaling pathway (N00507): TAX -| (SMAD2,SMAD3)
